PetelenzKuehn_osmoadaptation_HOG1att (BioModels BIOMD0000000605)

Organism: Saccharomyces cerevisiae
Publication: PMID 23762021
Annotated as: GO:0071470, GO:0006973, GO:0061621, GO:0006970

Compartments: intra (size 0.00025) GO:0005737, GO:0044424; extra (size 0.5) GO:0005576

Species
- glycerol_i [intra]: initial 0.116853; CHEBI:17754; GO:0005622. Annotation conducted by the authors Annotation by ChEBI and GO is correct
- cin [intra]: initial 0.582563; CHEBI:25728; GO:0005622
- glucose_i [intra]: initial 3.77698; CHEBI:17234; GO:0005622. Annotation conducted by the authors Annotation by ChEBI and GO is correct
- G6P [intra]: initial 0.646862; CHEBI:17665; GO:0005622. Annotation conducted by the authors Annotation by ChEBI and GO is correct
- trehalose [intra]: initial 0.00257159; CHEBI:27082; GO:0005622. Annotation conducted by the authors Annotation by ChEBI and GO is correct However, the name is misleading, since all the other molecular species in the intracellular region are desinganed as xxxxx_i but for this one the _i is missing.
- F16DP [intra]: initial 0.114837; CHEBI:16905; GO:0005622. Annotation conducted by the authors Annotation by ChEBI and GO is correct
- F26DP [intra]: initial 2.40605e-05; PubChem 105021; GO:0005622. Annotation conducted by the authors Annotation by PubChem-compound and GO is correct
- trioseP [intra]: initial 0.0720062; PubChem 4643300; PubChem 729; GO:0005622. Annotation conducted by the authors Annotation by PubChem-compound and GO is correct
- Gpd1 [intra]: initial 0.0277851; UniProt Q00055 GPD1; GO:0005622. Annotation conducted by the authors Annotation by UniProt and GO is correct
- pyruvate [intra]: initial 0.0719874; CHEBI:15361; GO:0005622. Annotation conducted by the authors Annotation by ChEBI and GO is correct
- acetate_i [intra]: initial 0.930515; CHEBI:30089; GO:0005622. Annotation conducted by the authors Annotation by ChEBI and GO is correct
- ethanol_i [intra]: initial 18.6912; CHEBI:16236; GO:0005622. Annotation conducted by the authors Annotation by ChEBI and GO is correct
- Hog1 [intra]: initial 0.318338; UniProt P32485 HOG1. Annotation conducted by the authors Annotation by UnitProt is correct
- Hog1PP [intra]: initial 0.0144726; UniProt P32485 HOG1. Annotation conducted by the authors Annotation by UniProt is correct
- Pfk2627a [intra]: initial 0.0126922; SGD S000005496; SGD S000001369. Annotation conducted by the authors Annotation by SGD is correct
- Pfk2627i [intra]: initial 0.129599; SGD S000005496; SGD S000001369. Annotation conducted by the authors Annotation by SGD is correct
- AOG [intra]: initial 0.00256398; GO:0045941
- gpd1mRNA [intra]: initial 0.00128636; SGD S000002180. Annotation conducted by the authors Annotation by SGD is correct
- stl1mRNA [intra]: initial 0.00193856; SGD S000002944. Annotation conducted by the authors Annotation by SGD is correct
- Stl1 [intra]: initial 0.00430388; UniProt P39932 STL1. Annotation conducted by the authors Annotation by UniProt is correct
- AOGi [intra]: initial 0.0264139; GO:0045941
- Fps1r [intra]: initial 0.387529; UniProt P23900 FPS1. Annotation conducted by the authors Annotation by UniProt is correct
- biomass [intra]: initial 4.52796
- cellvol [intra]: initial 0.00024
- glycerol_e [extra]: initial 0.00209012; CHEBI:17754; GO:0005576. Annotation conducted by the authors Annotation by ChEBI and GO is correct
- glucose_e [extra]: initial 0.111384; CHEBI:17234; GO:0005576. Annotation conducted by the authors Annotation by ChEBI and GO is correct
- acetate_e [extra]: initial 0.00188616; CHEBI:30089; GO:0005576. Annotation conducted by the authors Annotation by ChEBI and GO is correct
- ethanol_e [extra]: initial 0.0179347; CHEBI:16236; GO:0005576. Annotation conducted by the authors Annotation by ChEBI and GO is correct
- trehalose_e [extra]: initial 0.000146951; CHEBI:27082; GO:0005576. Annotation conducted by the authors Annotation by ChEBI and GO is correct

Reactions
1. v1: glucose_e [extra] => glucose_i [intra]
   rate = Henri_Michaelis_Menten__irreversible__1(glucose_e, kv1_1, kv1_2)
   GO:0046323
   Annotation conducted by the authors Annotation by GO is correct
2. v10: trehalose [intra] <=> trehalose_e [extra]
   rate = function_4_v10_1(CellSurface, kv10_1, kv10_2, trehalose, trehalose_e)
   GO:0015771
   Annotation conducted by the authors Annotation by GO is correct
3. v10Batch: (nothing) => trehalose_e [extra]
   rate = extra * function_4_v10Batch_1(cellnum, initcellnum, v10speed)
   GO:0051049
   Annotation conducted by the authors Annotation by GO is correct
4. v11: acetate_i [intra] <=> acetate_e [extra]
   rate = function_4_v11_1(CellSurface, acetate_e, acetate_i, kv11_1, kv11_2)
   GO:0006846
   Annotation conducted by the authors Annotation by GO is correct
5. v11Batch: (nothing) => acetate_e [extra]
   rate = extra * function_4_v11Batch_1(cellnum, initcellnum, v11speed)
   GO:0051049
   Annotation conducted by the authors Annotation by GO is correct
6. v12: ethanol_i [intra] <=> ethanol_e [extra]
   rate = function_4_v12_1(CellSurface, ethanol_e, ethanol_i, kv12_1, kv12_2)
   GO:0005215
   Annotation conducted by the authors Annotation by GO is correct
7. v12Batch: (nothing) => ethanol_e [extra]
   rate = extra * function_4_v12Batch_1(cellnum, initcellnum, v12speed)
   GO:0051049
   Annotation conducted by the authors Annotation by GO is correct
8. v13a: glycerol_i [intra] <=> glycerol_e [extra]
   modifier: Fps1r [intra]
   rate = function_4_v13a_1(CellSurface, Fps1r, glycerol_e, glycerol_i, kDiff, kv13a_1)
   with kDiff = 1
   GO:0015793
   Annotation conducted by the authors Annotation by GO is correct
9. v13aBatch: (nothing) => glycerol_e [extra]
   rate = extra * function_4_v13aBatch_1(cellnum, initcellnum, v13aspeed)
   GO:0051049
   Annotation conducted by the authors Annotation by GO is correct
10. v13b: glycerol_e [extra] => glycerol_i [intra]
   modifier: Stl1 [intra] (raises the rate)
   rate = function_4_v13b_1(Stl1, glycerol_e, kv13b_1, kv13b_2)
   GO:0015793
   Annotation conducted by the authors Annotation by GO is correct
11. v13bBatch: glycerol_e [extra] => (nothing)
   rate = extra * function_4_v13bBatch_1(cellnum, initcellnum, v13bspeed)
   GO:0051049
   Annotation conducted by the authors Annotation by GO is correct
12. v14: G6P [intra] => biomass [intra]
   modifier: cellvol [intra]
   rate = intra * function_4_v14_1(G6P, OsmoE, cellvol, kv14_1, kv14_2, kv14_3, kv14_4, kv14_5)
   GO:0016049
   Annotation conducted by the authors Annotation by GO is correct
13. v15f: G6P [intra] => F26DP [intra]
   modifier: Pfk2627a [intra] (raises the rate)
   rate = intra * function_4_v15f_1(G6P, Pfk2627a, kv15f_1, kv15f_2)
   GO:0003873
   Annotation conducted by the authors Annotation by GO is correct
14. v15r: F26DP [intra] => G6P [intra]
   rate = intra * Henri_Michaelis_Menten__irreversible__2(F26DP, kv15r_1, kv15r_2)
   GO:0004331
   Annotation conducted by the authors Annotation by GO is correct
15. v16f: Hog1 [intra] => Hog1PP [intra]
   rate = intra * function_4_v16f_1(Hog1, OsmoE, Vm, kv16f_1, kv16f_2, kv16f_3)
   GO:0016310
   Annotation conducted by the authors Annotation by GO is correct
16. v16r: Hog1PP [intra] => Hog1 [intra]
   rate = intra * kv16r_1 * Hog1PP
   GO:0016311
   Annotation conducted by the authors Annotation by GO is correct
17. v17f: (nothing) => gpd1mRNA [intra]
   modifiers: Hog1PP [intra], AOG [intra] (raises the rate)
   rate = intra * function_4_v17f_1(AOG, Hog1PP, kv17f_1, kv17f_2, kv17f_3, kv17f_4, kv17f_6, kx1, kx2)
   GO:0006350
   Annotation conducted by the authors Annotation by GO is correct
18. v17r: gpd1mRNA [intra] => (nothing)
   rate = intra * kv17r_1 * gpd1mRNA
   GO:0006402
   Annotation conducted by the authors Annotation by GO is correct
19. v18f: (nothing) => Gpd1 [intra]
   modifier: gpd1mRNA [intra] (raises the rate)
   rate = intra * function_4_v18f_1(gpd1mRNA, kv18f_1)
   GO:0006412
   Annotation conducted by the authors Annotation by GO is correct
20. v18r: Gpd1 [intra] => (nothing)
   rate = intra * kv18r_1 * Gpd1
   GO:0030163
   Annotation conducted by the authors Annotation by GO is correct
21. v19f: Pfk2627i [intra] => Pfk2627a [intra]
   modifier: Hog1PP [intra] (raises the rate)
   rate = intra * function_4_v19f_1(Hog1PP, Pfk2627i, kv19f_1)
   GO:0043085
   Annotation conducted by the authors Annotation by GO is correct
22. v19r: Pfk2627a [intra] => Pfk2627i [intra]
   rate = intra * kv19r_1 * Pfk2627a
   GO:0043086
   Annotation conducted by the authors Annotation by GO is correct
23. v1Batch: glucose_e [extra] => (nothing)
   rate = extra * function_4_v1Batch_1(cellnum, initcellnum, v1speed)
   GO:0051049
   Annotation conducted by the authors Annotation by GO is correct
24. v2: glucose_i [intra] => G6P [intra]
   rate = intra * Henri_Michaelis_Menten__irreversible__3(glucose_i, kv2_1, kv2_2)
   GO:0004340
   Annotation conducted by the authors Annotation by GO is correct
25. v20f: (nothing) => stl1mRNA [intra]
   modifier: Hog1PP [intra]
   rate = intra * function_4_v20f_1(Hog1PP, kv20f_1, kv20f_2, kv20f_3, kv20f_x)
   GO:0006350
   Annotation conducted by the authors Annotation by GO is correct
26. v20r: stl1mRNA [intra] => (nothing)
   rate = intra * kv20r_1 * stl1mRNA
   GO:0006402
   Annotation conducted by the authors Annotation by GO is correct
27. v21f: (nothing) => Stl1 [intra]
   modifier: stl1mRNA [intra] (raises the rate)
   rate = intra * function_4_v21f_1(kv21f_1, stl1mRNA)
   GO:0006412
   Annotation conducted by the authors Annotation by GO is correct
28. v21r: Stl1 [intra] => (nothing)
   rate = intra * kv21r_1 * Stl1
   GO:0030163
   Annotation conducted by the authors Annotation by GO is correct
29. v22: (nothing) => Fps1r [intra]
   modifier: Hog1PP [intra]
   rate = intra * function_4_v22(Fps1r, Hog1PP, Turgor, kv22_1, kv22_2, kv22_3)
   GO:0051049
   Annotation conducted by the authors Annotation by GO is correct
30. v23f: AOGi [intra] => AOG [intra]
   rate = intra * function_4_v23f_1(AOGi, Vm, kv23f_1, kv23f_2, kv23f_3)
   GO:0043085
   Annotation conducted by the authors Annotation by GO is correct
31. v23r: AOG [intra] => AOGi [intra]
   rate = intra * kv23r_1 * AOG
   GO:0043086
   Annotation conducted by the authors Annotation by GO is correct
32. v3: 2 G6P [intra] <=> trehalose [intra]
   rate = intra * function_4_v3_1(G6P, kv3_1, kv3_2, kv3_3, kv3_4, trehalose)
   GO:0005992
   Annotation conducted by the authors Annotation by GO is correct
33. v4: G6P [intra] => F16DP [intra]
   modifier: F26DP [intra] (raises the rate)
   rate = intra * function_4_v4_1(F26DP, G6P, kv4_1, kv4_2, kv4_3, kv4_4, kv4_5)
   GO:0004347, GO:0003872
   Annotation conducted by the authors Annotation by GO is correct
34. v5: F16DP [intra] <=> 2 trioseP [intra]
   rate = intra * function_4_v5_1(F16DP, kv5_1, kv5_2, kv5_3, kv5_4, trioseP)
   GO:0004332
   Annotation conducted by the authors Annotation by GO is correct
35. v6: trioseP [intra] => glycerol_i [intra]
   modifier: Gpd1 [intra] (raises the rate)
   rate = intra * function_4_v6_1_1(Gpd1, kv6_1, kv6_2, kv6_3, trioseP)
   GO:0004367, GO:0043136
   Annotation conducted by the authors Annotation by GO is correct
36. v6b: trioseP [intra] => glycerol_i [intra]
   rate = intra * function_4_v6b_1_1(kv6b_4, kv6b_5, kv6b_x, trioseP)
   GO:0006114
   Annotation conducted by the authors Annotation by GO is correct
37. v7: trioseP [intra] => pyruvate [intra]
   rate = intra * Henri_Michaelis_Menten__irreversible__4(kv7_1, kv7_2, trioseP)
   GO:0042866
   Annotation conducted by the authors Annotation by GO is correct
38. v8: pyruvate [intra] => acetate_i [intra]
   rate = intra * Henri_Michaelis_Menten__irreversible__5(kv8_1, kv8_2, pyruvate)
   GO:0019413
   Annotation conducted by the authors Annotation by GO is correct
39. v9: pyruvate [intra] => ethanol_i [intra]
   rate = intra * Henri_Michaelis_Menten__irreversible__6(kv9_1, kv9_2, pyruvate)
   GO:0006115
   Annotation conducted by the authors Annotation by GO is correct
40. vVacetate_i: acetate_i [intra] => (nothing)
   modifier: cellvol [intra]
   rate = intra * function_4_vVacetate_i_1(acetate_i, cellvol, volchangespeed)
   GO:0008361
   Annotation conducted by the authors Annotation by GO is correct
41. vVcin: cin [intra] => (nothing)
   modifier: cellvol [intra]
   rate = intra * function_4_vVcin_1(cellvol, cin, volchangespeed)
   GO:0008361
   Annotation conducted by the authors Annotation by GO is correct
42. vVethanol_i: ethanol_i [intra] => (nothing)
   modifier: cellvol [intra]
   rate = intra * function_4_vVethanol_i_1(cellvol, ethanol_i, volchangespeed)
   GO:0008361
   Annotation conducted by the authors Annotation by GO is correct
43. vVF16DP: F16DP [intra] => (nothing)
   modifier: cellvol [intra]
   rate = intra * function_4_vVF16DP_1(F16DP, cellvol, volchangespeed)
   GO:0008361
   Annotation conducted by the authors Annotation by GO is correct
44. vVG6P: G6P [intra] => (nothing)
   modifier: cellvol [intra]
   rate = intra * function_4_vVG6P_1(G6P, cellvol, volchangespeed)
   GO:0008361
   Annotation conducted by the authors Annotation by GO is correct
45. vVgluci: glucose_i [intra] => (nothing)
   modifier: cellvol [intra]
   rate = intra * function_4_vVgluci_1(cellvol, glucose_i, volchangespeed)
   GO:0008361
   Annotation conducted by the authors Annotation by GO is correct
46. vVGpd1: Gpd1 [intra] => (nothing)
   modifier: cellvol [intra]
   rate = intra * function_4_vVGpd1_1(Gpd1, cellvol, volchangespeed)
   GO:0008361
   Annotation conducted by the authors Annotation by GO is correct
47. vVgpd1mRNA: gpd1mRNA [intra] => (nothing)
   modifier: cellvol [intra]
   rate = intra * function_4_vVgpd1mRNA_1(cellvol, gpd1mRNA, volchangespeed)
   GO:0008361
   Annotation conducted by the authors Annotation by GO is correct
48. vVHog1: Hog1 [intra] => (nothing)
   modifier: cellvol [intra]
   rate = intra * function_4_vVHog1_1(Hog1, cellvol, volchangespeed)
   GO:0008361
   Annotation conducted by the authors Annotation by GO is correct
49. vVos: (nothing) => cellvol [intra]
   modifiers: glycerol_e [extra], glycerol_i [intra], cin [intra]
   rate = intra * function_4_vVos_1(CellSurface, OsmoE, Turgor, cin, glycerol_e, glycerol_i, vV_1, vV_2, vV_R, vV_T)
   GO:0008361
   Annotation conducted by the authors Annotation by GO is correct
50. vVPfk2627a: Pfk2627a [intra] => (nothing)
   modifier: cellvol [intra]
   rate = intra * function_4_vVPfk2627a_1(Pfk2627a, cellvol, volchangespeed)
   GO:0008361
   Annotation conducted by the authors Annotation by GO is correct
51. vVPfk2627i: Pfk2627i [intra] => (nothing)
   modifier: cellvol [intra]
   rate = intra * function_4_vVPfk2627i_1(Pfk2627i, cellvol, volchangespeed)
   GO:0008361
   Annotation conducted by the authors Annotation by GO is correct
52. vVpyruvate: pyruvate [intra] => (nothing)
   modifier: cellvol [intra]
   rate = intra * function_4_vVpyruvate_1(cellvol, pyruvate, volchangespeed)
   GO:0008361
   Annotation conducted by the authors Annotation by GO is correct
53. vVStl1: Stl1 [intra] => (nothing)
   modifier: cellvol [intra]
   rate = intra * function_4_vVStl1_1(Stl1, cellvol, volchangespeed)
   GO:0008361
   Annotation conducted by the authors Annotation by GO is correct
54. vVstl1mRNA: stl1mRNA [intra] => (nothing)
   modifier: cellvol [intra]
   rate = intra * function_4_vVstl1mRNA_1(cellvol, stl1mRNA, volchangespeed)
   GO:0008361
   Annotation conducted by the authors Annotation by GO is correct
55. vVtrehalose: trehalose [intra] => (nothing)
   modifier: cellvol [intra]
   rate = intra * function_4_vVtrehalose_1(cellvol, trehalose, volchangespeed)
   GO:0008361
   Annotation conducted by the authors Annotation by GO is correct
56. vVtrioseP: trioseP [intra] => (nothing)
   modifier: cellvol [intra]
   rate = intra * function_4_vVtrioseP_1(cellvol, trioseP, volchangespeed)
   GO:0008361
   Annotation conducted by the authors Annotation by GO is correct
57. vVglyci: glycerol_i [intra] => (nothing)
   modifier: cellvol [intra]
   rate = intra * function_4_vVStl1_1_1(cellvol, glycerol_i, volchangespeed)
   GO:0008361
   Annotation conducted by the authors Annotation by GO is correct
58. vVHog1PP: Hog1PP [intra] => (nothing)
   modifier: cellvol [intra]
   rate = intra * function_4_vVtrioseP_1_1(Hog1PP, cellvol, volchangespeed)
   GO:0008361
   Annotation conducted by the authors Annotation by GO is correct

Rules and equations
- Hog1PP_measured = Hog1PP * cellvol / cellvol_init
- Gpd1_measured = Gpd1 * cellvol / cellvol_init
- gpd1mRNA_measured = gpd1mRNA * cellvol / cellvol_init
- trioseP_measured = trioseP * cellvol / cellvol_init
- pyruvate_measured = pyruvate * cellvol / cellvol_init
- acetate_measured = acetate_i * cellvol / cellvol_init
- ethanol_measured = ethanol_i * cellvol / cellvol_init
- F16DP_measured = F16DP * cellvol / cellvol_init
- trehalose_measured = trehalose * cellvol / cellvol_init
- stl1mRNA_measured = stl1mRNA * cellvol / cellvol_init
- glycerol_measured = glycerol_i * cellvol / cellvol_init
- glucose_measured = glucose_i * cellvol / cellvol_init
- kv16r_1VARIABLE = {0.444296 if time < 4800; otherwise 0.444296 * (time / 4800)^3}
- v1speed = kv1_1 * glucose_e / (kv1_2 + glucose_e)
- v13bspeed = glycerol_e * kv13b_1 * Stl1 / (kv13b_2 + glycerol_e)
- input = {0 if time < t_stress; otherwise {(time - t_stress) / 5 if time < t_stress + 5; otherwise 1}}
- OsmoE = 0.355586 + parameter_97 * input
- OD = 2.94557e-09 * time^2 + 6.49182e-05 * time + 0.595608
- cellnum = (-6548240) * OD^2 + 30565100 * OD - 4727510
- Vm = cellvol + 0.00024
- Turgor = {(-2.9) * (1 - (0.00025 - (Vm - 0.00025)) / (0.00025 - 0.00025 * 0.9)) if Vm > 0.00025 * 0.9 + 0.00025; otherwise 0}
- CellSurface = (36 * pi)^(1 / 3) * Vm^(2 / 3)
- v10speed = kv10_1 * CellSurface * (trehalose - kv10_2 * trehalose_e)
- v12speed = kv12_1 * CellSurface * (ethanol_i - kv12_2 * ethanol_e)
- v11speed = kv11_1 * CellSurface * (acetate_i - kv11_2 * acetate_e)
- relVM = Vm / 0.00048
- volchangespeed = vV_1 * CellSurface * (Turgor - vV_2 * vV_R * vV_T * (glycerol_e + OsmoE - (glycerol_i + cin)))
- v13aspeed = Fps1r * kv13a_1 * CellSurface * (glycerol_i - glycerol_e)

Functions
- function_4_v14_1(G6P, OsmoE, cellvol, kv14_1, kv14_2, kv14_3, kv14_4, kv14_5) = kv14_1 * cellvol^kv14_3 / (cellvol^kv14_3 + kv14_2) * (1 - OsmoE / (OsmoE + kv14_4)) * G6P / kv14_5 / (1 + G6P / kv14_5)
- function_4_v10Batch_1(cellnum, initcellnum, v10speed) = v10speed * cellnum / initcellnum - v10speed
- function_4_vVG6P_1(G6P, cellvol, volchangespeed) = G6P * volchangespeed / cellvol
- function_4_vVgluci_1(cellvol, glucose_i, volchangespeed) = glucose_i * volchangespeed / cellvol
- function_4_vVStl1_1(Stl1, cellvol, volchangespeed) = Stl1 * volchangespeed / cellvol
- function_4_v4_1(F26DP, G6P, kv4_1, kv4_2, kv4_3, kv4_4, kv4_5) = (kv4_2 * (1 - F26DP^kv4_5 / (F26DP + kv4_3)^kv4_5) + kv4_1 * F26DP^kv4_5 / (F26DP + kv4_3)^kv4_5) * (G6P / kv4_4)^2 / (1 + (G6P / kv4_4)^2)
- function_4_vVpyruvate_1(cellvol, pyruvate, volchangespeed) = pyruvate * volchangespeed / cellvol
- function_4_vVPfk2627a_1(Pfk2627a, cellvol, volchangespeed) = Pfk2627a * volchangespeed / cellvol
- function_4_vVstl1mRNA_1(cellvol, stl1mRNA, volchangespeed) = stl1mRNA * volchangespeed / cellvol
- function_4_v1Batch_1(cellnum, initcellnum, v1speed) = v1speed * cellnum / initcellnum - v1speed
- function_4_vVcin_1(cellvol, cin, volchangespeed) = cin * volchangespeed / cellvol
- function_4_vVos_1(CellSurface, OsmoE, Turgor, cin, glycerol_e, glycerol_i, vV_1, vV_2, vV_R, vV_T) = vV_1 * CellSurface * (Turgor - vV_2 * vV_R * vV_T * (glycerol_e + OsmoE - (glycerol_i + cin)))
- function_4_vVethanol_i_1(cellvol, ethanol_i, volchangespeed) = ethanol_i * volchangespeed / cellvol
- function_4_vVF16DP_1(F16DP, cellvol, volchangespeed) = F16DP * volchangespeed / cellvol
- function_4_vVtrioseP_1(cellvol, trioseP, volchangespeed) = trioseP * volchangespeed / cellvol
- function_4_vVPfk2627i_1(Pfk2627i, cellvol, volchangespeed) = Pfk2627i * volchangespeed / cellvol
- function_4_v13a_1(CellSurface, Fps1r, glycerol_e, glycerol_i, kDiff, kv13a_1) = kv13a_1 * CellSurface * Fps1r * (glycerol_i - kDiff * glycerol_e)
- function_4_v13b_1(Stl1, glycerol_e, kv13b_1, kv13b_2) = glycerol_e * kv13b_1 * Stl1 / (kv13b_2 + glycerol_e)
- function_4_v17f_1(AOG, Hog1PP, kv17f_1, kv17f_2, kv17f_3, kv17f_4, kv17f_6, kx1, kx2) = kv17f_1 * Hog1PP^kx1 / (Hog1PP^kx1 + kv17f_2) + kv17f_3 * AOG^kx2 / (AOG^kx2 + kv17f_4) + kv17f_6
- function_4_v18f_1(gpd1mRNA, kv18f_1) = kv18f_1 * gpd1mRNA
- function_4_v11_1(CellSurface, acetate_e, acetate_i, kv11_1, kv11_2) = kv11_1 * CellSurface * (acetate_i - kv11_2 * acetate_e)
- function_4_v20f_1(Hog1PP, kv20f_1, kv20f_2, kv20f_3, kv20f_x) = kv20f_1 * Hog1PP^kv20f_x / (Hog1PP^kv20f_x + kv20f_2) + kv20f_3
- function_4_v16f_1(Hog1, OsmoE, Vm, kv16f_1, kv16f_2, kv16f_3) = Hog1 * kv16f_1 * OsmoE * (kv16f_2 / Vm)^kv16f_3
- function_4_v21f_1(kv21f_1, stl1mRNA) = kv21f_1 * stl1mRNA
- function_4_v23f_1(AOGi, Vm, kv23f_1, kv23f_2, kv23f_3) = AOGi * kv23f_1 * (kv23f_2 / Vm)^kv23f_3
- function_4_v3_1(G6P, kv3_1, kv3_2, kv3_3, kv3_4, trehalose) = (kv3_1 * G6P / kv3_2 - kv3_3 * trehalose / kv3_4) / (1 + G6P / kv3_2 + trehalose / kv3_4)
- function_4_v13aBatch_1(cellnum, initcellnum, v13aspeed) = v13aspeed * cellnum / initcellnum - v13aspeed
- function_4_v13bBatch_1(cellnum, initcellnum, v13bspeed) = v13bspeed * cellnum / initcellnum - v13bspeed
- function_4_v12_1(CellSurface, ethanol_e, ethanol_i, kv12_1, kv12_2) = kv12_1 * CellSurface * (ethanol_i - kv12_2 * ethanol_e)
- function_4_v5_1(F16DP, kv5_1, kv5_2, kv5_3, kv5_4, trioseP) = kv5_1 * F16DP / kv5_2 / (1 + F16DP / kv5_2) - kv5_3 * trioseP / kv5_4 / (1 + trioseP / kv5_4)
- function_4_vVtrehalose_1(cellvol, trehalose, volchangespeed) = trehalose * volchangespeed / cellvol
- function_4_vVGpd1_1(Gpd1, cellvol, volchangespeed) = Gpd1 * volchangespeed / cellvol
- function_4_vVgpd1mRNA_1(cellvol, gpd1mRNA, volchangespeed) = gpd1mRNA * volchangespeed / cellvol
- function_4_v10_1(CellSurface, kv10_1, kv10_2, trehalose, trehalose_e) = kv10_1 * CellSurface * (trehalose - kv10_2 * trehalose_e)
- function_4_v12Batch_1(cellnum, initcellnum, v12speed) = v12speed * cellnum / initcellnum - v12speed
- function_4_v11Batch_1(cellnum, initcellnum, v11speed) = v11speed * cellnum / initcellnum - v11speed
- function_4_vVHog1_1(Hog1, cellvol, volchangespeed) = Hog1 * volchangespeed / cellvol
- function_4_vVacetate_i_1(acetate_i, cellvol, volchangespeed) = acetate_i * volchangespeed / cellvol
- Henri_Michaelis_Menten__irreversible__1(glucose_e, kv1_1, kv1_2) = kv1_1 * glucose_e / (kv1_2 + glucose_e)
- function_4_v6_1_1(Gpd1, kv6_1, kv6_2, kv6_3, trioseP) = trioseP^kv6_3 * kv6_1 * Gpd1 / (kv6_2 + trioseP^kv6_3)
- function_4_v6b_1_1(kv6b_4, kv6b_5, kv6b_x, trioseP) = kv6b_x * kv6b_4 * trioseP^2 / kv6b_5 / (1 + trioseP^2 / kv6b_5)
- function_4_vVStl1_1_1(cellvol, glycerol_i, volchangespeed) = glycerol_i * volchangespeed / cellvol
- function_4_vVtrioseP_1_1(Hog1PP, cellvol, volchangespeed) = Hog1PP * volchangespeed / cellvol
- function_4_v19f_1(Hog1PP, Pfk2627i, kv19f_1) = kv19f_1 * Hog1PP * Pfk2627i
- function_4_v15f_1(G6P, Pfk2627a, kv15f_1, kv15f_2) = G6P * kv15f_1 * Pfk2627a / (kv15f_2 + G6P)
- Henri_Michaelis_Menten__irreversible__2(F26DP, kv15r_1, kv15r_2) = kv15r_1 * F26DP / (kv15r_2 + F26DP)
- Henri_Michaelis_Menten__irreversible__3(glucose_i, kv2_1, kv2_2) = kv2_1 * glucose_i / (kv2_2 + glucose_i)
- Henri_Michaelis_Menten__irreversible__4(kv7_1, kv7_2, trioseP) = kv7_1 * trioseP / (kv7_2 + trioseP)
- Henri_Michaelis_Menten__irreversible__5(kv8_1, kv8_2, pyruvate) = kv8_1 * pyruvate / (kv8_2 + pyruvate)
- Henri_Michaelis_Menten__irreversible__6(kv9_1, kv9_2, pyruvate) = kv9_1 * pyruvate / (kv9_2 + pyruvate)
- function_4_v22(Fps1r, Hog1PP, Turgor, kv22_1, kv22_2, kv22_3) = kv22_1 * (-Turgor) / (kv22_3 + -Turgor) * 1.5 * (1 - Hog1PP * 1.29462 / (Hog1PP * 1.29462 + kv22_2)) - kv22_1 * Fps1r

Parameters
cellvol_init = 0.00024; kv19f_1 = 0.299127; kv19r_1 = 0.0605655; kv17f_1 = 0; kv17f_3 = 0.421394; kv17f_6 = 7.85767e-09; parameter_97 = 0.8; vV_1 = 3.56294e-05; vV_2 = 0.00116532; vV_R = 8.314; vV_T = 298.5; t_stress = 3600
kv1_1 = 5.05249e-06; kv1_2 = 0.899814; initcellnum = 6.95472e+06; kv2_1 = 0.00303855; kv2_2 = 0.40864; kv3_1 = 6.17387e-06; kv3_2 = 0.81114; kv3_3 = 0.000737808; kv3_4 = 0.166996; kv4_1 = 0.0628885; kv4_2 = 0.00230714; kv4_3 = 0.00171631
kv4_4 = 2.67143; kv4_5 = 0.583865; kv5_1 = 0.00383315; kv5_2 = 1.74463; kv5_3 = 0.00656128; kv5_4 = 1.13994; kv6_1 = 0.0118992; kv6_2 = 0.230864; kv6_3 = 1.76504; kv6b_1 = 0.859104; kv6b_2 = 0.0307535; kv6b_3 = 1.20045
kv6b_4 = 4.61918e-05; kv6b_5 = 0.292627; kv7_1 = 0.00983997; kv7_2 = 0.317879; kv8_1 = 0.0135676; kv8_2 = 1.50827; kv9_1 = 0.214937; kv9_2 = 0.923665; kv16f_1 = 0.156118; kv16f_2 = 0.000452424; kv16f_3 = 14.9448; kv16r_1 = 0.588072
kv15f_1 = 4.99507e-05; kv15f_2 = 6.95877; kv15r_1 = 1.84829e-07; kv15r_2 = 3.3187e-05; kv17f_2 = 0.547886; kv17f_4 = 6.86959e-10; kv17f_5 = 18.9989; kv17r_1 = 0.00151498; kv18f_1 = 0.00646553; kv18r_1 = 0.000132549; kv20f_1 = 0; kv20f_2 = 0.0167845
kv20f_3 = 4.05843e-06; kv20f_x = 1.55858; kv20r_1 = 0.000705933; kv21f_1 = 0.00121673; kv21r_1 = 0.000214247; kv23f_1 = 8.80535e-06; kv23f_2 = 0.00051235; kv23f_3 = 6.95727; kv23r_1 = 0.000209875; kv22_1 = 8.0075; kv22_2 = 0.0215179; kv22_3 = 0.0554729
kv14_1 = 0.808051; kv14_2 = 6.05922e-06; kv14_3 = 2.05157; kv14_4 = 0.420621; kv14_5 = 1.23049; kv10_1 = 1.83291e-07; kv10_2 = 4.26512; kv11_1 = 3.2863e-06; kv11_2 = 1.17279; kv12_1 = 1.00927e-05; kv12_2 = 0.148586; kv13a_1 = 6.28899e-06
kv13b_1 = 1.27001e-07; kv13b_2 = 3.69196e-07; kx1 = 1.97771; kx2 = 5.37171; kv22_4_Hog1A = 1.25187; v = 1; kv22_Hog1D_t = 5536; kv22_Hog1D_fT = 0.0256901; kv22_Hog1D_d = 0.000294357; v15f_v = 1; v15r_v = 1; v19r_v = 1
quantity = 0; kv6b_x = 28.5